Synthetic pathway to triclosan-chalcone hybrids
Synthesis, Leishmanicidal and Cytotoxic Activity of Triclosan-Chalcone, Triclosan-Chromone and Triclosan-Coumarin Hybrids . Elver Otero, et al. Molecules. 2014 Sep;19(9):13251-13266. PMC6271011, SF1
